Matrix-Bound PAI-1 Supports Cell Blebbing via RhoA/ROCK1 Signaling
Matrix-Bound PAI-1 Supports Cell Blebbing via RhoA/ROCK1 Signaling. Amandine Cartier-Michaud, et al. PLoS One. 2012;7(2):e32204. PMC3283740, F4

uPAR can interact with different types of Integrins and participates in the activation of the MEK/ERK and Rac pathways, both leading to mesenchymal migration. Active, matrix-bound PAI-1 blocks the association of Integrin and uPAR with the extracellular matrix and subsequently supports cell blebbing by activating the RhoA pathway. If only matrix-bound PAI-1 is available, as in our experimental model, the RhoA pathway is activated either through biomechanical transmission (implicating an unknown co-actor) or transduction (implicating a transmembrane receptor; altogether these events might lead to amoeboid migration.

Text mining of the figure suggests these Mus musculus genes: Pdk1, Rhoa, ras
